# The Metal-Organic Framwork NanoPore (MOF-NP) Family (TC 1.D.196)

Transporter Classification Database family. Class 1: Channels/Pores; subclass 1.D: Non-Ribosomally Synthesized Channels.

The Metal-Organic Framwork NanoPore (MOF-NP) Family The use of track-etched membranes allows fine-tuning of transport regimes and thus enables their use in (bio)sensing and energy harvesting applications, among others (Laucirica et al. 2022). MOFs have been combined with membranes to increase their potential. The creation of a single track-etched nanochannel modified with the UiO-66 MOF was achieved. By the interfacial growth method, UiO-66 confined synthesis filled the nanochannel, yet its constructional porosity rendered a heterostructure along the axial coordinate of the channel. The MOF heterostructure confers notorious changes in the transport regime of the nanofluidic device. In particular, the tortuosity provided by the micro- and mesostructure of UiO-66 added to its charged state led to iontronic outputs characterized by an asymmetric ion current saturation for transmembrane voltages exceeding 0.3 V. This behavior could be easily and reversibly modulated by changing the pH of the media, and it could also be maintained for a wide range of KCl concentrations. The modified-nanochannel functionality cannot be explained by considering just the intrinsic microporosity of UiO-66; rather, the constructional porosity that arises during the MOF growth process plays a central and dominant role (Laucirica et al. 2022).